ModelSEED model template for Gram-positive bacteria, version 7. Each reaction is followed by the functional roles that bring it into a model.

3 O2 + 4 o-Aminophenol => 6 H2O + 2 Isophenoxazine (rxn00054; conditional)
H2O + L-Tryptophan => NH3 + Pyruvate + indol (rxn00473; conditional)
  requires: Tryptophanase (EC 4.1.99.1)
O2 + indol => 2-Formylaminobenzaldehyde (rxn01680; conditional)
H2O + O2 + L-Tryptophan => NH3 + H2O2 + Indolepyruvate (rxn00477; conditional)
S-Adenosyl-L-methionine + Indolepyruvate <=> S-Adenosyl-homocysteine + H+ + 3-Methylindolepyruvate (rxn01449; conditional)
O2 + L-Tryptophan => N-Formylkynurenine (rxn00478; conditional)
  requires: Tryptophan 2,3-dioxygenase (EC 1.13.11.11) OR Indoleamine 2,3-dioxygenase (EC 1.13.11.52) OR Tryptophan 2,3-dioxygenase (EC 1.13.11.11) homolog
H2O + N-Formylkynurenine <=> L-Alanine + H+ + Formylanthranilate (rxn02767; conditional)
H2O + Formylanthranilate <=> Formate + H+ + Anthranilate (rxn00729; conditional)
O2 + Anthranilate + Tetrahydrobiopterin => H2O + Dihydrobiopterin + 3-Hydroxyanthranilate (rxn01327; conditional)
O2 + 3-Hydroxyanthranilate => H+ + 2-Amino-3-carboxymuconate semialdehyde (rxn01927; conditional)
  requires: 3-hydroxyanthranilate 3,4-dioxygenase (EC 1.13.11.6)
2-Amino-3-carboxymuconate semialdehyde => H2O + Quinolinate (rxn02989; spontaneous)
  requires: 3-hydroxyanthranilate 3,4-dioxygenase (EC 1.13.11.6)
O2 + L-Tryptophan => H2O + CO2 + Indole-3-acetamide (rxn00479; conditional)
  requires: Tryptophan 2-monooxygenase (EC 1.13.12.3)
H2O + Indole-3-acetamide => NH3 + Indoleacetate (rxn02222; conditional)
  requires: Aliphatic amidase amiE (EC 3.5.1.4) OR Indoleacetamide hydrolase (EC 3.5.1.-) OR amidase (EC 3.5.1.4)
O2 + H+ + Indoleacetate => CO2 + 3-Methyldioxyindole (rxn02218; gapfilling)
O2 + L-Tryptophan + H+ => CO2 + NH3 + 3-Indoleglycolaldehyde (rxn00480; conditional)
2-Oxoglutarate + L-Tryptophan <=> L-Glutamate + Indolepyruvate (rxn00483; conditional)
H+ + Indolepyruvate => CO2 + Indoleacetaldehyde (rxn01450; conditional)
  requires: Indole-3-pyruvate decarboxylase (EC 4.1.1.74)
H2O + NAD + Indoleacetaldehyde <=> NADH + 2 H+ + Indoleacetate (rxn01937; conditional)
O2 + Indoleacetate => 2-Formaminobenzoylacetate (rxn02223; gapfilling)
L-Tryptophan + H+ => CO2 + Tryptamine (rxn00484; conditional)
  requires: Aromatic-L-amino-acid decarboxylase (EC 4.1.1.28)
H2O + O2 + Tryptamine => NH3 + H2O2 + Indoleacetaldehyde (rxn01564; conditional)
H2O + O2 + Indoleacetaldehyde => H2O2 + H+ + Indoleacetate (rxn11964; conditional)
O2 + Dihydroxyindole => CO2 + H+ + Anthranilate (rxn00724; conditional)
H2O + L-Kynurenine <=> L-Alanine + H+ + Anthranilate (rxn00728; conditional)
  requires: Kynureninase (EC 3.7.1.3)
O2 + L-Tryptophan + Tetrahydrobiopterin => H2O + Dihydrobiopterin + 5-Hydroxy-L-tryptophan (rxn01325; conditional)
2-Oxoglutarate + 5-Hydroxy-L-tryptophan <=> L-Glutamate + 5-Hydroxyindolepyruvate (rxn01947; conditional)
2-Oxoglutarate + L-Kynurenine <=> L-Glutamate + 4-(2-Aminophenyl)-2,4-dioxobutanoate (rxn01435; conditional)
2-Oxoglutarate + 3-Hydroxy-L-kynurenine <=> L-Glutamate + 4-(2-Amino-3-hydroxyphenyl)-2,4-dioxobutanoate (rxn02912; conditional)
NADPH + O2 + H+ + L-Kynurenine => H2O + NADP + 3-Hydroxy-L-kynurenine (rxn01438; conditional)
  requires: Kynurenine 3-monooxygenase (EC 1.14.13.9)
H2O + 3-Hydroxy-L-kynurenine => L-Alanine + H+ + 3-Hydroxyanthranilate (rxn01930; conditional)
  requires: Kynureninase (EC 3.7.1.3)
4 O2 + 2 3-Hydroxyanthranilate => 2 H2O2 + 2 H+ + 2 O2- + Cinnavalininate (rxn11962; conditional)
NAD + Indolelactate <=> NADH + H+ + Indolepyruvate (rxn01447; conditional)
NAD + Tryptophol <=> NADH + H+ + Indoleacetaldehyde (rxn01938; conditional)
NADP + Tryptophol <=> NADPH + H+ + Indoleacetaldehyde (rxn01939; conditional)
NADH + O2 + H+ + Kynurenate => NAD + 7,8-Dihydro-7,8-dihydroxykynurenate (rxn02463; conditional)
NAD + 7,8-Dihydro-7,8-dihydroxykynurenate <=> NADH + 7,8-Dihydroxykynurenate (rxn02328; conditional)
O2 + 7,8-Dihydroxykynurenate => H+ + 5-(3'-Carboxy-3'-oxopropenyl)-4,6-dihydroxypicolinate (rxn02329; conditional)
NADPH + H+ + 5-(3'-Carboxy-3'-oxopropenyl)-4,6-dihydroxypicolinate <=> NADP + 5-(3'-Carboxy-3'-oxopropyl)-4,6-dihydroxypicolinate (rxn03361; conditional)
NADPH + O2 + H+ + Kynurenate => NADP + 7,8-Dihydro-7,8-dihydroxykynurenate (rxn02464; conditional)
O2 + Acetylindoxyl => H2O + N-Acetylisatin (rxn02732; gapfilling)
H2O + NAD + 5-(2'-Formylethyl)-4,6-dihydroxypicolinate <=> NADH + 2 H+ + 5-(2'-Carboxyethyl)-4,6-dihydroxypicolinate (rxn03365; conditional)
H2O + NADP + 5-(2'-Formylethyl)-4,6-dihydroxypicolinate <=> NADPH + 2 H+ + 5-(2'-Carboxyethyl)-4,6-dihydroxypicolinate (rxn03366; conditional)
NADPH + O2 + H+ + L-Cysteine + Indole-3-acetaldoxime => 2 H2O + NADP + S-(Indolylmethylthiohydroximoyl)-L-cysteine (rxn12018; gapfilling)
H2O + S-(Indolylmethylthiohydroximoyl)-L-cysteine <=> NH3 + Pyruvate + H+ + Indolylmethylthiohydroximate (rxn12019; gapfilling)
UDP-glucose + H+ + Indolylmethylthiohydroximate <=> UDP + Indolylmethyl-desulfoglucosinolate (rxn11701; conditional)
3-phosphoadenylylsulfate + Indolylmethyl-desulfoglucosinolate <=> Adenosine 3-5-bisphosphate + H+ + Glucobrassicin (rxn11704; gapfilling)
H2O + Glucobrassicin <=> D-Glucose + Sulfate + H+ + S + 3-Indoleacetonitrile (rxn02865; conditional)
2 H2O + 3-Indoleacetonitrile <=> NH3 + Indoleacetate (rxn02219; conditional)
2 NADPH + 2 O2 + L-Tryptophan + 2 H+ => 3 H2O + 2 NADP + CO2 + 3-Indoleacetaldoxime (rxn14002; conditional)
3-Indoleacetaldoxime <=> H2O + 3-Indoleacetonitrile (rxn02864; conditional)
NAD + CoA + H+ + 2-Oxoadipate <=> NADH + CO2 + Glutaryl-CoA (rxn01418; conditional)
NAD + NH3 + 2-Oxoadipate <=> H2O + NADH + 2 H+ + o-Aminomuconate (rxn01421; conditional)
NADP + NH3 + 2-Oxoadipate <=> H2O + NADPH + 2 H+ + o-Aminomuconate (rxn01422; conditional)
S-Adenosyl-L-methionine + Tryptamine <=> S-Adenosyl-homocysteine + H+ + N-Methyltryptamine (rxn01565; conditional)
H+ + 5-Hydroxy-L-tryptophan => CO2 + Serotonin (rxn01948; conditional)
  requires: Aromatic-L-amino-acid decarboxylase (EC 4.1.1.28)
H2O + O2 + Serotonin => NH3 + H2O2 + 5-Hydroxyindoleacetaldehyde (rxn02081; conditional)
H2O + NAD + 5-Hydroxyindoleacetaldehyde <=> NADH + 2 H+ + 5-Hydroxyindoleacetate (rxn03354; conditional)
S-Adenosyl-L-methionine + 5-Hydroxyindoleacetate <=> S-Adenosyl-homocysteine + H+ + 5-Methoxyindoleacetate (rxn03356; conditional)
O2 + 5-Hydroxy-L-tryptophan => 5-Hydroxy-N-formylkynurenine (rxn01949; conditional)
H2O + 5-Hydroxy-N-formylkynurenine <=> Formate + H+ + 5-Hydroxykynurenine (rxn03362; conditional)
CO2 + 5-Hydroxykynurenamine <=> H+ + 5-Hydroxykynurenine (rxn03360; conditional)
  requires: Aromatic-L-amino-acid decarboxylase (EC 4.1.1.28)
O2 + 5-Hydroxykynurenamine => NH3 + H2O2 + Quinoline-4,6-diol (rxn03359; conditional)
O2 + Serotonin => Formyl-5-hydroxykynurenamine (rxn02082; conditional)
S-Adenosyl-L-methionine + Serotonin <=> S-Adenosyl-homocysteine + H+ + N-Methylserotonin (rxn02083; conditional)
Acetyl-CoA + Serotonin => CoA + H+ + N-Acetylserotonin (rxn02084; conditional)
S-Adenosyl-L-methionine + N-Acetylserotonin <=> S-Adenosyl-homocysteine + H+ + Melatonin (rxn02244; conditional)
O2 + Melatonin => Formyl-N-acetyl-5-methoxykynurenamine (rxn02592; conditional)
H2O + H+ + o-Aminomuconate <=> NH3 + 4-Oxalocrotonate (rxn02743; conditional)
H2O + NAD + 2-Aminomuconate semialdehyde <=> NADH + 3 H+ + o-Aminomuconate (rxn02744; conditional)
Indole-3-acetamide <=> H2O + 3-Indoleacetonitrile (rxn02823; conditional)
H+ + 3-Hydroxy-L-kynurenine => CO2 + 3-Hydroxykynurenamine (rxn02913; conditional)
O2 + 3-Hydroxykynurenamine => NH3 + H2O2 + Quinoline-4,8-diol (rxn03358; conditional)
2 H+ + 2-Amino-3-carboxymuconate semialdehyde => CO2 + 2-Aminomuconate semialdehyde (rxn03003; conditional)
NADPH + O2 + H+ + indol => H2O + NADP + Indoxyl (rxn11560; conditional)
H2O + O2 + 5-Hydroxyindoleacetaldehyde => H2O2 + H+ + 5-Hydroxyindoleacetate (rxn11631; conditional)
5-Methyltetrahydrofolate + Serotonin <=> Tetrahydrofolate + 5-MeOT (rxn11970; conditional)
NADPH + O2 + Tryptamine => H2O + NADP + N-Hydroxyl-tryptamine (rxn14082; conditional)
NADPH + O2 + H+ + L-Cysteine + 3-Indoleacetaldoxime => 2 H2O + NADP + S-(Indolylmethylthiohydroximoyl)-L-cysteine (rxn14354; gapfilling)

Name of this pathway: Tryptophan metabolism